Reaction catalysed:
- (+)-ecgonone + S-adenosyl-L-methionine = ecgonone methyl ester + S-adenosyl-L-homocysteine
Rhea reactions: (+)-ecgonone + S-adenosyl-L-methionine = ecgonone methyl ester + S-adenosyl-L-homocysteine (RHEA:85367)
Pathways recorded on its proteins:
- Alkaloid biosynthesis; tropane alkaloid biosynthesis (2)

Swiss-Prot proteins (2 in 2 organisms):
- Erythroxylum coca (Coca plant): MPOBMT (A0A9E9KUV1)
- Erythroxylum novogranatense (Peruvian coca) (Erythroxylum coca var. novogranatense): MPOBMT (A0A9E8M4E3)

This is EC 2.1.1.403, methylecgonone synthase.
Class: Transferases (EC 2.-.-.-) > Transferring one-carbon groups (EC 2.1.-.-) > Methyltransferases (EC 2.1.1.-)
Comments:
- Isolated from the plant Erythroxylum novogranatense.
- The enzyme, which is highly stereoselective, is involved in cocaine biosynthesis.
- The substrate, ecgonone, is unstable, and in the absence of the methyltransferase decarboxylates into tropinone.
